Reaction class: C1y-C1z:*-O1a:C1x+C1z+C2y-C1x+C1z+C2y
KEGG reaction class RC03138 (atom-type changes at the reaction centre, the different atoms and the matched atoms)

## Substrate-product pairs
Paxilline / 13-Desoxypaxilline
Paspalicine / Paspalinine
ent-Sandaracopimaradien-3beta-ol / Oryzalexin E

## Reactions
13-Desoxypaxilline + NADPH + H+ + Oxygen <=> Paxilline + NADP+ + H2O (R10359)
Paspalicine + Oxygen + NADPH + H+ <=> Paspalinine + NADP+ + H2O (R10362)
ent-Sandaracopimaradien-3beta-ol + [Reduced NADPH---hemoprotein reductase] + Oxygen <=> Oryzalexin E + [Oxidized NADPH---hemoprotein reductase] + H2O (R11657)

## Pathways
Indole diterpene alkaloid biosynthesis (rn00403)
Diterpenoid biosynthesis (rn00904)
Biosynthesis of secondary metabolites (rn01110)

## Orthologs
cytochrome P450 monooxygenase [EC:1.14.13.-] (K18389)
oryzalexin E synthase [EC:1.14.14.122] (K21718)
